Increase, Body fluid overload leads to Increase, Mortality
Key event relationship 2092, AOP-Wiki
Upstream event: Increase, Body fluid overload
Downstream event: Increase, Mortality

Part of:
- Excessive reactive oxygen species production leading to mortality (1) (AOP 327)